EC 6.3.2.B15: 3-[[[(2R,3R)-3-carboxyoxiran-2-yl]carbonyl]amino]-L-alanine-L-valine ligase (BRENDA)
Synonyms: DdaF

Protein in Pantoea agglomerans: ddaF (E2JA31) [Hollenhorst 2009, Hollenhorst 2010, Dawlaty 2010]
Natural substrates and products in Pantoea agglomerans: ATP + (2E)-4-[[(2S)-2-amino-2-carboxyethyl]amino]-4-oxobut-2-enoate + L-isoleucine -> ADP + phosphate + N-[(2S)-3-[[(2E)-4-amino-4-oxobut-2-enoyl]amino]-2-methylpropanoyl]-L-isoleucine (the enzyme is involved in biosynthesis of fumaramoyl- and epoxysuccinamoyl-dipeptides) [Hollenhorst 2009]; ATP + (2E)-4-[[(2S)-2-amino-2-carboxyethyl]amino]-4-oxobut-2-enoate + L-leucine -> ADP + phosphate + N-[(2S)-3-[[(2E)-4-amino-4-oxobut-2-enoyl]amino]-2-methylpropanoyl]-L-leucine (the enzyme is involved in biosynthesis of fumaramoyl- and epoxysuccinamoyl-dipeptides) [Hollenhorst 2009]; ATP + (2E)-4-[[(2S)-2-amino-2-carboxyethyl]amino]-4-oxobut-2-enoate + L-valine -> ADP + phosphate + N-[(2S)-3-[[(2E)-4-amino-4-oxobut-2-enoyl]amino]-2-methylpropanoyl]-L-valine (the enzyme is involved in biosynthesis of fumaramoyl- and epoxysuccinamoyl-dipeptides) [Hollenhorst 2009]; ATP + 3-[[[(2R,3R)-3-carboxyoxiran-2-yl]carbonyl]amino]-L-alanine + L-valine -> ADP + phosphate + 3-[[[(2R,3R)-3-carboxyoxiran-2-yl]carbonyl]amino]-L-alanyl-L-valine (the enzyme is involved in biosynthesis of fumaramoyl- and epoxysuccinamoyl-dipeptides) [Hollenhorst 2009]; ATP + Nbeta-(R,R)-trans-epoxysuccinamoyl-(2S)-2,3-diaminopropionate + L-valine -> ADP + phosphate + Nbeta-(R,R)-trans-epoxysuccinamoyl-(2S)-2,3-diaminopropionyl-L-valine (the enzyme is involved ion the biosynthesis of the natural antibiotic Nbeta-epoxysuccinamoyldiaminopropionyl-valine) [Hollenhorst 2010]
Substrates and products in Pantoea agglomerans: ATP + (2E)-4-[[(2S)-2-amino-2-carboxyethyl]amino]-4-oxobut-2-enoate + L-isoleucine -> ADP + phosphate + N-[(2S)-3-[[(2E)-4-amino-4-oxobut-2-enoyl]amino]-2-methylpropanoyl]-L-isoleucine [Hollenhorst 2009]; ATP + (2E)-4-[[(2S)-2-amino-2-carboxyethyl]amino]-4-oxobut-2-enoate + L-leucine -> ADP + phosphate + N-[(2S)-3-[[(2E)-4-amino-4-oxobut-2-enoyl]amino]-2-methylpropanoyl]-L-leucine [Hollenhorst 2009]; ATP + (2E)-4-[[(2S)-2-amino-2-carboxyethyl]amino]-4-oxobut-2-enoate + L-valine -> ADP + phosphate + N-[(2S)-3-[[(2E)-4-amino-4-oxobut-2-enoyl]amino]-2-methylpropanoyl]-L-valine [Hollenhorst 2009, Hollenhorst 2010]; ATP + 3-[[[(2R,3R)-3-carboxyoxiran-2-yl]carbonyl]amino]-L-alanine + L-valine -> ADP + phosphate + 3-[[[(2R,3R)-3-carboxyoxiran-2-yl]carbonyl]amino]-L-alanyl-L-valine [Hollenhorst 2009]; no activity with Nbeta-fumaroyl-(2S)-2,3-diaminopropionate [Hollenhorst 2009]; ATP + Nbeta-(R,R)-trans-epoxysuccinamoyl-(2S)-2,3-diaminopropionate + L-valine -> ADP + phosphate + Nbeta-(R,R)-trans-epoxysuccinamoyl-(2S)-2,3-diaminopropionyl-L-valine (kcat/Km for the (S,S)-stereoisomer is 2.5% compared to the kcat/Km-value for the (R,R)-stereoisomer. Nbeta-(R,R)-trans-epoxysuccinamoyl-(2S)-2,3-diaminopropionate i.e. 3-[[[(2R,3R)-3-carboxyoxiran-2-yl]carbonyl]amino]-L-alanine) [Hollenhorst 2010]; ATP + Nbeta-(S,S)-trans-epoxysuccinamoyl-(2S)-2,3-diaminopropionate + L-valine -> ADP + phosphate + Nbeta-(S,S)-trans-epoxysuccinamoyl-(2S)-2,3-diaminopropionyl-L-valine (kcat/Km for the (S,S)-stereoisomer is 2.5% compared to the kcat/Km-value for the (R,R)-stereoisomer. Nbeta-(S,S)-trans-epoxysuccinamoyl-(2S)-2,3-diaminopropionate i.e. 3-[[[(2S,3S)-3-carboxyoxiran-2-yl]carbonyl]amino]-L-alanine) [Hollenhorst 2010]
KM in Pantoea agglomerans: 0.26 mM for L-valine (pH 8.0, 22°C) [Hollenhorst 2009]; 0.83 mM for L-isoleucine (pH 8.0, 22°C) [Hollenhorst 2009]; 7.82 mM for L-leucine (pH 8.0, 22°C) [Hollenhorst 2009]; 0.053 mM for Nbeta-(R,R)-trans-epoxysuccinamoyl-(2S)-2,3-diaminopropionate (pH 8.0, 22°C) [Hollenhorst 2010]; 0.072 mM for (2E)-4-[[(2S)-2-amino-2-carboxyethyl]amino]-4-oxobut-2-enoate (pH 8.0, 22°C) [Hollenhorst 2010]
kcat in Pantoea agglomerans: 0.135 s-1 for L-valine (pH 8.0, 22°C) [Hollenhorst 2009]; 0.16 s-1 for L-isoleucine (pH 8.0, 22°C) [Hollenhorst 2009]; 0.19 s-1 for L-leucine (pH 8.0, 22°C) [Hollenhorst 2009]; 0.35 s-1 for (2E)-4-[[(2S)-2-amino-2-carboxyethyl]amino]-4-oxobut-2-enoate (pH 8.0, 22°C) [Hollenhorst 2010]; 3 s-1 for Nbeta-(R,R)-trans-epoxysuccinamoyl-(2S)-2,3-diaminopropionate (pH 8.0, 22°C) [Hollenhorst 2010]
kcat/KM in Pantoea agglomerans: 0.024 mM-1 s-1 for L-leucine (pH 8.0, 22°C) [Hollenhorst 2009]; 0.19 mM-1 s-1 for L-isoleucine (pH 8.0, 22°C) [Hollenhorst 2009]; 0.52 mM-1 s-1 for L-valine (pH 8.0, 22°C) [Hollenhorst 2009]; 1.4 mM-1 s-1 for Nbeta-(S,S)-trans-epoxysuccinamoyl-(2S)-2,3-diaminopropionate (pH 8.0, 22°C) [Hollenhorst 2010]; 4.9 mM-1 s-1 for (2E)-4-[[(2S)-2-amino-2-carboxyethyl]amino]-4-oxobut-2-enoate (pH 8.0, 22°C) [Hollenhorst 2010]; 56.6 mM-1 s-1 for Nbeta-(R,R)-trans-epoxysuccinamoyl-(2S)-2,3-diaminopropionate (pH 8.0, 22°C) [Hollenhorst 2010]
Function in Pantoea agglomerans: physiological function (the enzyme is involved in biosynthesis of fumaramoyl- and epoxysuccinamoyl-dipeptides) [Hollenhorst 2009]
pH optimum in Pantoea agglomerans: 8 (assay at) [Hollenhorst 2009, Hollenhorst 2010]
Temperature optimum in Pantoea agglomerans: 22 °C (assay at) [Hollenhorst 2009, Hollenhorst 2010]
Cloning in Pantoea agglomerans: expression in Escherichia coli [Hollenhorst 2009]
Names used in Pantoea agglomerans: DdaF [Hollenhorst 2009, Hollenhorst 2010, Dawlaty 2010]

References:
[Hollenhorst 2009] Hollenhorst, M.A.; Clardy, J.; Walsh, C.T. The ATP-dependent amide ligases DdaG and DdaF assemble the fumaramoyl-dipeptide scaffold of the dapdiamide antibiotics (2009), Biochemistry, 48, 10467-10472.
[Hollenhorst 2010] Hollenhorst, M.A.; Bumpus, S.B. Matthews, M.L.; Bollinger, J.M.Jr.; Kelleher, N.L.; Walsh, C.T.: The nonribosomal peptide synthetase enzyme DdaD tethers N(beta)-fumaramoyl-l-2,3-diaminopropionate for Fe(II)/alpha-ketoglutarate-dependent epoxidation by DdaC during dapdiamide antibiotic biosynthesis (2010), J. Am. Chem. Soc., 132, 15773-15781.
[Dawlaty 2010] Dawlaty, J.; Zhang, X.; Fischbach, M.A.; Clardy, J. Dapdiamides, tripeptide antibiotics formed by unconventional amide ligases (2010), J. Nat. Prod., 73, 441-446.